Relations of Homo sapiens PGR in Comparative Toxicogenomics Database, through Pathway Commons
Pathway Commons computed the links between genes from records about chemicals. Many just mean that two genes share a chemical or a treatment in the cited papers.

PGR changes the state of CDC25C [PMID 22266097]; CDK1 [PMID 22266097]; FOXO3 [PMID 22266097]; HSD17B2 [PMID 16807381, 21795739]; MTOR [PMID 22266097]; SP1 [PMID 16807381, 21795739]; SP3 [PMID 16807381, 21795739].
PGR controls expression of CDKN1A [PMID 22266097]; CDKN1B [PMID 22266097]; CEBPD [PMID 21130152]; CXCL14; HSD11B2 [PMID 21130152]; ITGA1 [PMID 11507064]; MT1L; S100P [PMID 21130152]; TRIM22 [PMID 37009741].
PGR has its expression controlled by AHR [PMID 22071320, 31957441]; BRCA1 [PMID 18997820]; CGA; CXCL12; ERBB4 [PMID 16912174, 20550710]; ESR1 [PMID 15019994, 16912174, 20302909, 23384675, 33769548, 35588983]; FSHB; GSN [PMID 22403704]; IFNA1 [PMID 20370541]; IFNA13 [PMID 20370541]; PIK3CA [PMID 20453058]; PPARG [PMID 35588983]; SOD2.
PGR has its state changed by ABCB1 [PMID 15861398, 25752796]; ABCC1 [PMID 25752796, 27297967]; ABCC11 [PMID 20718756, 25752796]; ABCC2 [PMID 15864128, 25752796, 34252480]; ABCC4 [PMID 21483698, 25752796]; ABCG2 [PMID 17032904, 18829547, 19232821, 21971989, 25752796]; ADCYAP1 [PMID 1544902, 4375319, 7414049, 14579009, 14667981, 15189034 and 9 more]; ADCYAP1R1 [PMID 1544902, 4375319, 7414049, 14579009, 14667981, 15189034 and 9 more]; ADIPOQ [PMID 1544902, 4375319, 7414049, 8812239, 14579009, 14667981 and 11 more]; AKR1B1 [PMID 25752796, 37257577]; AKR1C3 [PMID 7414049, 8812239, 16263811, 19010312, 20036328, 25752796]; AKR1C4 [PMID 1544902, 4375319, 7414049, 14579009, 14667981, 15189034 and 9 more]; ALPP [PMID 1495895, 25752796]; AR [PMID 22107839, 25752796]; ARID5B [PMID 24712521, 25752796]; BMP15 [PMID 7414049, 8812239, 22366471, 25752796]; BMP2 [PMID 1544902, 4375319, 7414049, 8812239, 14579009, 14667981 and 12 more]; CGA [PMID 1544902, 1944309, 2243100, 2770297, 4375319, 7414049 and 38 more]; CGB3 [PMID 1544902, 2544411, 4375319, 7414049, 7589908, 7655650 and 35 more]; CGB5 [PMID 1544902, 2544411, 4375319, 7414049, 7589908, 7655650 and 35 more]; CGB8 [PMID 1544902, 2544411, 4375319, 7414049, 7589908, 7655650 and 35 more]; COMT [PMID 7414049, 8812239, 15288375, 25752796]; CRH [PMID 1544902, 4375319, 7414049, 14579009, 14667981, 15189034 and 9 more]; CX3CL1 [PMID 1544902, 4375319, 7414049, 14579009, 14667981, 15189034 and 9 more]; CYP11A1 [PMID 1544902, 4375319, 7414049, 11502818, 14579009, 14667981 and 10 more].
PGR has its state changed by CYP11B2 [PMID 12783697, 25752796]; CYP17A1 [PMID 16030167, 17194026, 18060946, 21427057, 25752796, 29100959 and 1 more]; CYP19A1 [PMID 7414049, 8812239, 9435150, 16024248, 16030167, 16054388 and 7 more]; CYP1A1 [PMID 7414049, 8812239, 25752796, 31374317]; CYP1B1 [PMID 14579009, 19666078]; CYP2B6 [PMID 14579009, 16601080, 20709133, 22281205, 23249762, 23398518 and 5 more]; CYP2C19 [PMID 7414049, 8812239, 9714305, 25752796]; CYP2C9 [PMID 14579009, 23545481]; CYP3A4 [PMID 14579009, 20709133, 22186153, 22524704, 23545481, 25752796 and 1 more]; ESR1 [PMID 7414049, 8812239, 16061840, 25752796]; ESRRA [PMID 7414049, 8812239, 20351196, 25752796]; F2 [PMID 1544902, 4375319, 7414049, 14579009, 14667981, 15189034 and 9 more]; F2R [PMID 1544902, 4375319, 7414049, 14579009, 14667981, 15189034 and 9 more]; F2RL3 [PMID 1544902, 4375319, 7414049, 14579009, 14667981, 15189034 and 9 more]; FGF8 [PMID 7414049, 8812239, 25752796]; FGF9 [PMID 1544902, 4375319, 7414049, 8812239, 14579009, 14667981 and 12 more]; FSHB [PMID 1544902, 4375319, 7414049, 7655650, 8263139, 8812239 and 39 more]; GDF9 [PMID 7414049, 8812239, 22366471, 25752796]; GNRH1 [PMID 1544902, 4375319, 7414049, 14579009, 14667981, 15189034 and 9 more]; GSTA1 [PMID 1544902, 4375319, 7414049, 14579009, 14667981, 15189034 and 9 more]; GSTA3 [PMID 1544902, 4375319, 7414049, 14579009, 14667981, 15189034 and 10 more]; HSD17B1 [PMID 7414049, 8812239, 16054388, 18855374, 25752796]; HSD17B12 [PMID 7414049, 8812239, 16166196, 17280614, 17641292, 25752796]; HSD17B2 [PMID 7414049, 8812239, 16054388, 25752796]; HSD17B3 [PMID 17071532, 17158782, 25752796].
PGR has its state changed by HSD17B4 [PMID 7414049, 8812239, 16054388, 25752796]; HSD17B7 [PMID 7414049, 8812239, 16054388, 25752796]; HSD3B1 [PMID 1544902, 1944309, 2243100, 2770297, 4375319, 7414049 and 33 more]; IGF1 [PMID 1544902, 4375319, 7414049, 8812239, 14579009, 14667981 and 19 more]; IGF2 [PMID 7414049, 8812239, 24055520, 25752796]; LEP [PMID 1544902, 4375319, 7414049, 14579009, 14667981, 15189034 and 9 more]; LEPR [PMID 1544902, 4375319, 7414049, 14579009, 14667981, 15189034 and 9 more]; LHB [PMID 1544902, 1944309, 2243100, 2667955, 2770297, 4375319 and 53 more]; MTHFR [PMID 24241962, 25752796]; MTNR1B [PMID 20207350, 25752796]; NAMPT [PMID 1544902, 4375319, 7414049, 8812239, 14579009, 14667981 and 11 more]; NOG [PMID 1544902, 4375319, 7414049, 14579009, 14667981, 15189034 and 9 more]; NR5A1 [PMID 1544902, 4375319, 7414049, 14579009, 14667981, 15189034 and 9 more]; PAEP [PMID 1544902, 4375319, 7414049, 14579009, 14667981, 15189034 and 9 more]; PAPPA [PMID 1544902, 4375319, 7414049, 14579009, 14667981, 15189034 and 9 more]; POMC [PMID 1544902, 4375319, 7414049, 14579009, 14667981, 15189034 and 10 more]; PRL [PMID 956353, 1544902, 2943108, 4375319, 7414049, 8812239 and 15 more]; RAD50 [PMID 1544902, 4375319, 7414049, 14579009, 14667981, 15189034 and 9 more]; SLC19A1 [PMID 25078587, 25752796]; SLC22A2 [PMID 25752796, 34252480]; SLC22A4 [PMID 25752796, 34252480, 37453608]; SLC22A5 [PMID 25752796, 34252480, 37453608]; SLC22A6 [PMID 16098483, 25752796, 27377006, 28890383]; SLC22A7 [PMID 12065749, 15901346, 25752796]; SLC22A8 [PMID 16098483, 25752796, 27377006, 28890383, 35019195].
PGR has its state changed by SLC29A1 [PMID 16868479, 17695509, 18383843, 18992248, 25752796]; SLC29A4 [PMID 25752796, 37453608]; SLC31A1 [PMID 15634647, 16847145, 25752796]; SLC46A1 [PMID 21879757, 25752796]; SLC47A1 [PMID 19172157, 25752796]; SLC9A1 [PMID 25752796]; SLCO1A2 [PMID 16702441, 25752796]; SLCO1B1 [PMID 16601080, 20176623, 23398518, 24712521, 25752796]; SLCO1B3 [PMID 16601080, 20176623, 23398518]; SLCO2B1 [PMID 16601080, 20176623, 23398518]; SMAD2 [PMID 1544902, 4375319, 7414049, 14579009, 14667981, 15189034 and 8 more]; SMAD3 [PMID 1544902, 4375319, 7414049, 14579009, 14667981, 15189034 and 8 more]; SULT1E1 [PMID 7414049, 8812239, 25752796]; TGFB1 [PMID 1544902, 4375319, 7414049, 8812239, 14579009, 14667981 and 12 more]; TNF [PMID 1544902, 4375319, 7414049, 8812239, 14579009, 14667981 and 13 more]; VIP [PMID 1544902, 4375319, 7414049, 14579009, 14667981, 15189034 and 9 more].
PGR is affected by (-)-epigallocatechin 3-gallate [PMID 20706672]; (20S)-ginsenoside Rh1 [PMID 16204943]; (S)-naringenin [PMID 24586459]; 1,1,1-Trichloro-2-(o-chlorophenyl)-2-(p-chlorophenyl)ethane [PMID 9607801, 11867264, 14579009, 18262749, 19371625, 20206645 and 3 more]; 1,1,1-trichloro-2,2-bis(4-hydroxyphenyl)ethane [PMID 10774817, 23384675]; 1,2,5,6,9,10-hexabromocyclododecane; 1-(3-(trifluoromethyl)phenyl)piperazine [PMID 23026265]; 1-Hydroxypyrene [PMID 9144411]; 1-benzylpiperazine [PMID 23026265]; 17alpha-estradiol [PMID 35307500]; 17alpha-ethynylestradiol [PMID 10822019, 11218048, 12075121, 12655037, 12834913, 15901920 and 7 more]; 17alpha-hydroxyprogesterone; 17beta-estradiol [PMID 2079700, 7414049, 7498097, 8207012, 8504731, 8812239 and 140 more]; 17beta-hydroxy-17-methylestra-4,9,11-trien-3-one; 2,2',3,4,4',5',6-Heptabromodiphenyl ether; 2,2',4,4'-Tetrabromodiphenyl ether [PMID 30796839]; 2,2-(2-Chlorophenyl-4'-chlorophenyl)-1,1-dichloroethene [PMID 2053848, 14579009, 18262749]; 2,3',4,4',5-Pentachlorobiphenyl [PMID 26022396]; 2,3,4,5-Tetrachloro-4'-biphenylol [PMID 9144411]; 2,3,7,8-tetrachlorodibenzodioxine [PMID 10822009, 11179685, 11399792, 12128104, 15570619, 16009159 and 9 more]; 2,4,6-Trichloro-4'-biphenylol [PMID 9144411]; 2,4,6-Trimethylbenzaldehyde; 2,4-dibromophenyl 2,4,6-tribromophenyl ether [PMID 30796839]; 2-(2-amino-3-methoxyphenyl)chromen-4-one [PMID 20206645]; 2-palmitoylglycerol [PMID 37199045].
PGR is affected by 27-Hydroxycholesterol [PMID 17872378]; 3',5'-cyclic AMP [PMID 37552060]; 3,3',4,4',5-pentachlorobiphenyl [PMID 26022396]; 3,3',5,5'-tetrabromobisphenol A [PMID 11693576, 12753421]; 3,5-di-tert-Butyl-4-hydroxybenzaldehyde; 3,6-diaminoacridine [PMID 30818834]; 3-methylcholanthrene [PMID 16257430, 26372666]; 4'-epidoxorubicin; 4,4'-dihydroxystilbene [PMID 19496085]; 4,4'-sulfonyldiphenol [PMID 28591870, 29389661, 29526645, 31388671, 32092037, 34831106]; 4-bromophenyl 2,4-dibromophenyl ether; 4-nonylphenol [PMID 16393665, 17033158]; 4-terpineol [PMID 31393563]; 4-tert-butylphenol [PMID 11879974]; 4-tert-octylphenol [PMID 14763995, 17033158, 35307500]; 5-aza-2'-deoxycytidine [PMID 16024066, 17533736, 18264725, 21515334, 30818834]; 5-fluorouracil [PMID 34151400]; 6-oxocampestanol [PMID 32001316]; 8-Br-cAMP [PMID 23275455]; Arsenic [PMID 29111618, 33047385]; Bisphenol B [PMID 28591870, 31195007, 31388671, 32387340]; Butylbenzyl phthalate [PMID 11474214, 35307500, 37552060]; Butylparaben [PMID 17121429, 19654335, 23524099, 25128701, 29074358]; Camphor; Chorionic gonadotropin [PMID 26923738].
PGR is affected by Ciclesonide; DDD [PMID 26022396]; DDE [PMID 14579009, 16859517, 18262749, 20206645, 26022396]; DDT [PMID 14579009, 18262749, 26022396, 33728745]; Docetaxel [PMID 15623590]; EC 1.14.14.14 (aromatase) inhibitor [PMID 16002280]; Glyphosate [PMID 28711546, 35457321, 37657410]; Goserelin [PMID 16973256]; Heptachlor epoxide [PMID 16242299]; ICI-164384 [PMID 8207012, 16242299]; Icaritin [PMID 16323292]; Indeno[1,2,3-cd]pyrene [PMID 32251684]; Isobavachin [PMID 16892383]; Lanoconazole; Laurolactam; M2; Mitotane [PMID 14579009]; N-acetyl-L-cysteine [PMID 18829485]; N-benzyloxycarbonyl-L-leucyl-L-leucyl-L-leucinal [PMID 15218360]; Nicotine [PMID 27552315]; Nonylphenol [PMID 14579009, 14763995, 17304841, 18262749, 20172022]; Norethynodrel [PMID 35307500]; Osajin [PMID 20706672]; PhIP [PMID 15319301]; Pomiferin [PMID 20706672].
PGR is affected by RU 58668 [PMID 15868441]; Resveratrol [PMID 9391166, 11218048, 11507064, 11606380, 11813992, 19496085 and 3 more]; Rosavin [PMID 20706672]; S-methyl methanethiosulfonate [PMID 9879984]; Silver [PMID 29074358]; T-2 toxin [PMID 30951242]; Temsirolimus; Tetrachlorobisphenol A [PMID 12753421, 33582643, 36190352]; U0126 [PMID 15103026, 20406620]; adefovir pivoxil; afimoxifene [PMID 15072547, 26879975, 27159275, 33769548, 35588983]; alachlor [PMID 14579009]; aldicarb [PMID 9126867]; aldrin [PMID 14579009, 26022396]; all-trans-retinoic acid [PMID 11029503]; alpha-Methylstyrene; alpha-hexachlorocyclohexane [PMID 26022396]; alpha-naphthoflavone [PMID 22266097]; alternariol [PMID 23665424]; aminoglutethimide [PMID 8565696, 9208491]; amlodipine; ammonium sulfate [PMID 9879984]; amsacrine; anastrozole [PMID 16002280]; apigenin [PMID 14579009].
PGR is affected by aprepitant; arsenite(3-) [PMID 11014213, 23974009, 31646340]; artesunate; atrazine [PMID 26923738]; bendiocarb [PMID 9126867]; benzo[a]pyrene [PMID 10822009, 26022396, 27901495]; benzoxazine; beta-hexachlorocyclohexane [PMID 2479123, 16242299, 20206645, 26022396]; bexarotene; bicalutamide; bifenthrin [PMID 24938463]; biochanin A [PMID 14579009, 16076101, 34848279]; biphenyl-2-ol [PMID 12822488]; biphenyl-4-ol [PMID 12753421]; bis(2-ethylhexyl) phthalate [PMID 37552060]; bisphenol A [PMID 8504731, 8919768, 9449681, 9783916, 10411312, 11391616 and 41 more]; bisphenol A dimethacrylate [PMID 8919768, 9449681]; bisphenol F [PMID 9449681, 28591870, 34831106]; bortezomib [PMID 30818834]; budesonide; butylated hydroxyanisole [PMID 12822488, 14579009]; cadmium atom [PMID 8207012, 31646340]; cadmium dichloride [PMID 22041583]; camptothecin; carbaryl [PMID 9126867].
PGR is affected by carfilzomib [PMID 30818834]; chlordecone [PMID 9607801, 10774817, 14579009, 35307500]; chlorogenic acid [PMID 20706672]; chlorpyrifos [PMID 31889325, 35457321]; chrysen-6-ol [PMID 9144411]; ciclopirox; clomiphene [PMID 15749485]; cobalt dichloride [PMID 12746304]; copper(II) chloride [PMID 12746304]; cosmetic [PMID 33325755]; coumestrol [PMID 10397250, 11867264, 23384675, 35307500]; cyclohexanone; cyfluthrin; cyhalothrin [PMID 18419197]; cypermethrin; cyproterone acetate [PMID 28751236]; daidzein [PMID 17142977, 23384675]; daidzein 7-O-beta-D-glucoside [PMID 17142977]; danazol; delta-hexachlorocyclohexane [PMID 26022396]; deoxynivalenol [PMID 35588983]; desogestrel; diarylheptanoid [PMID 19654927]; dibutyl phthalate [PMID 37552060]; dieldrin [PMID 26022396].
PGR is affected by diethyl phthalate [PMID 37552060]; diethylstilbestrol [PMID 10397250, 11391616, 11748029, 17005392, 19371625, 20172022 and 5 more]; difenoconazole; digitoxin; diisobutyl phthalate [PMID 37552060]; diisononyl phthalate [PMID 37552060]; disodium selenite [PMID 16928829]; doxorubicin [PMID 19351845, 29803840, 30031762]; dronedarone; drospirenone; dydrogesterone [PMID 16045524, 23183084]; elcometrine; emetine; endocrine disruptor [PMID 25198161]; endosulfan [PMID 9144411, 10397250, 10774817, 14579009, 16242299, 18262749 and 2 more]; endrin [PMID 26022396]; enzacamene; erucamide; estriol [PMID 19820872]; estrogen [PMID 15806153, 16912174, 19797619]; estrone [PMID 15806153, 26865669]; ethyl myristate; ethylparaben [PMID 35307500]; etonogestrel [PMID 11041225]; etoposide phosphate.
PGR is affected by exemestane [PMID 15909811, 16002280, 18677558]; ezetimibe; fenhexamid [PMID 23052036, 23436777]; fenpyroximate [PMID 30818834]; fenvalerate [PMID 16326432]; flame retardant [PMID 33325755]; fludioxonil [PMID 23052036, 23436777]; flumethrin [PMID 34142587]; flunisolide; fluorotelomer alcohol [PMID 16393665]; fluoxastrobin [PMID 30818834]; flutamide; fluticasone; flutolanil [PMID 17904202]; fulvestrant [PMID 10411312, 11014213, 11391616, 11867264, 12746304, 15072547 and 23 more]; galaxolide; gamma-terpinene [PMID 31393563]; geldanamycin [PMID 11448926]; gemcitabine; genistein [PMID 10376965, 10397250, 11368622, 11880592, 12075121, 15456929 and 19 more]; gestodene; ginsenoside Rb1 [PMID 16204943]; ginsenoside Re [PMID 16204943]; ginsenoside Rg1 [PMID 16204943]; glyceollin [PMID 19797619].
PGR is affected by heptachlor [PMID 26022396]; herbicide [PMID 28711546]; hexachlorobenzene [PMID 35181438]; hexachlorocyclohexane [PMID 9144411, 14579009, 26022396]; hexestrol [PMID 26865669, 35307500]; icariin [PMID 15541416]; imidacloprid [PMID 35457321]; irilone [PMID 23982890]; isophorone; isoprothiolane [PMID 17904202]; kaempferol [PMID 14579009, 23384675, 35307500]; ketoconazole [PMID 35307500]; kresoxim-methyl [PMID 30818834]; lead(II) chloride [PMID 12746304]; letrozole [PMID 16002280]; levonorgestrel; limonene [PMID 31393563]; linalool [PMID 31393563]; linalyl acetate [PMID 31393563]; loteprednol etabonate; medroxyprogesterone; medroxyprogesterone acetate [PMID 2151368, 15937332, 20843944, 23183084]; megestrol acetate; melatonin [PMID 22041583]; mercury dichloride [PMID 12746304].
PGR is affected by mestranol [PMID 26865669]; methomyl [PMID 9126867]; methotrexate; methoxyacetic acid [PMID 15103026, 18486176]; methoxychlor [PMID 10774817, 14579009, 16183386, 21252393, 35307500]; methyl laurate; methylparaben [PMID 17121429]; mifepristone [PMID 1544902, 15103026, 15870863, 18262749, 22266097, 22414680 and 2 more]; mometasone furoate; mycophenolic acid; mycotoxin [PMID 23665424]; nandrolone [PMID 35307500]; nebivolol; nickel atom [PMID 24768652, 25583101]; nickel dichloride [PMID 12746304]; niclosamide [PMID 36318118]; nonane [PMID 16009159]; norethisterone; norethisterone acetate; norgestimate; okadaic acid [PMID 15965230]; onapristone; oseltamivir; oxaliplatin; oxamyl [PMID 9126867].
PGR is affected by oxybenzone [PMID 31939680, 32946892]; oxymetholone; p-tolualdehyde; pazopanib; pentachlorophenol [PMID 17304841]; perfluorooctane-1-sulfonic acid [PMID 27589886]; perfluorooctanoic acid [PMID 27589886, 33325755]; permethrin [PMID 16326432]; pesticide [PMID 26022396, 29248852]; phenanthrene [PMID 26022396]; phenol red [PMID 3458212]; phorbol 13-acetate 12-myristate [PMID 22643241]; phthalic acid [PMID 14579009]; phytoestrogen [PMID 16076101, 33325755]; picene [PMID 32251684]; picoxystrobin [PMID 30818834]; plasticiser [PMID 33325755]; polybromobiphenyl [PMID 11693576]; potassium chloride [PMID 9879984]; progesterone [PMID 9144411, 9710597, 10888668, 15806153, 16198674, 16284289 and 17 more]; progestin [PMID 15862825]; promegestone [PMID 15103026, 19609353, 20008677, 30818834, 30951782]; propoxur [PMID 9126867]; propylparaben [PMID 25128701, 31939680]; pterostilbene [PMID 27159275].
PGR is affected by puerarin [PMID 17142977, 20706672, 22919047]; pyrene [PMID 26022396]; pyridaben [PMID 30818834]; quercetin [PMID 10376965]; radicicol [PMID 11448926]; raloxifene hydrochloride [PMID 11867264, 16973256, 21185374, 22476901, 26865669, 26879975]; rotenone [PMID 30818834]; rubitecan; selenomethylselenocysteine [PMID 18855134]; sodium arsenite [PMID 9879984, 17173375, 25728338, 37269932, 37682722]; sodium chloride [PMID 9879984]; sophoraflavanone B [PMID 16076101, 16522720, 34848279]; staurosporine; stilben-4-ol [PMID 19496085]; sulindac sulfide [PMID 16740773]; sulindac sulfone [PMID 16740773]; sunitinib [PMID 31533062]; tamoxifen [PMID 2079700, 2127240, 9208491, 11748029, 12834913, 16002280 and 13 more]; tea tree oil [PMID 31393563]; tegaserod; teniposide; testosterone [PMID 33728745]; tetraphene [PMID 22643241]; tibolone [PMID 16011840]; ticlopidine.
PGR is affected by tolcapone; toxaphene [PMID 2053848, 14579009, 26022396]; triamcinolone; trichostatin A [PMID 16024066, 17533736, 18264725, 22476901, 24935251, 27188386]; trifloxystrobin [PMID 30818834]; trimegestone [PMID 15937332]; triphenyl phosphate; tris(2-butoxyethyl) phosphate; valproic acid [PMID 17292431, 17963808, 19772891, 25979313, 29154799]; vinclozolin [PMID 14579009, 18262749]; vorinostat [PMID 30818834]; zearalenone [PMID 19371625, 21803136, 28807876, 28965971, 35588983]; zidovudine [PMID 20370541].
PGR is in a complex with AR; ARID1A; ELF5; ESR1; NCOA1; NCOR2; SMARCE1.